Receptor: Zp3r
Organism: Mus musculus
Protein name: Zona pellucida sperm-binding protein 3 receptor

Ligands in cell-cell communication lists:
Zp3 (Zona pellucida sperm-binding protein 3): listed by CellTalkDB, ConnectomeDB2025; PMID 8188752, 2009326